# bta-miR-20b

Organism: Bos taurus
Source: miRTarBase
Content: experimentally tested microRNA to target interactions; genes are those of the organism named

Repressed targets with strong evidence (1):
- HMGB3 (high mobility group box 3): Luciferase reporter assay (site uucuccucacucugugcacuuug); PMID 23206268
